4-(5-benzo(1,3)dioxol-5-yl-4-pyridin-2-yl-1H-imidazol-2-yl)benzamide (part 28 of 119)
Homo sapiens, Comparative Toxicogenomics Database, MeSH C459179

- [NOG protein co-treated with Valproic Acid co-treated with dorsomorphin co-treated with 4-(5-benzo(1,3)dioxol-5-yl-4-pyridin-2-yl-1H-imidazol-2-yl)benzamide] results in decreased expression of DPY19L3 mRNA (PMID 27188386)
- [NOG protein co-treated with Valproic Acid co-treated with dorsomorphin co-treated with 4-(5-benzo(1,3)dioxol-5-yl-4-pyridin-2-yl-1H-imidazol-2-yl)benzamide] results in decreased expression of DPY19L4 mRNA (PMID 27188386)
- [NOG protein co-treated with Phenylmercuric Acetate co-treated with dorsomorphin co-treated with 4-(5-benzo(1,3)dioxol-5-yl-4-pyridin-2-yl-1H-imidazol-2-yl)benzamide] results in increased expression of DPYD mRNA (PMID 27188386)
- [NOG protein co-treated with trichostatin A co-treated with dorsomorphin co-treated with 4-(5-benzo(1,3)dioxol-5-yl-4-pyridin-2-yl-1H-imidazol-2-yl)benzamide] results in increased expression of DPYD mRNA (PMID 27188386)
- [NOG protein co-treated with Valproic Acid co-treated with dorsomorphin co-treated with 4-(5-benzo(1,3)dioxol-5-yl-4-pyridin-2-yl-1H-imidazol-2-yl)benzamide] results in increased expression of DPYD mRNA (PMID 27188386)
- [LDN 193189 co-treated with 4-(5-benzo(1,3)dioxol-5-yl-4-pyridin-2-yl-1H-imidazol-2-yl)benzamide co-treated with FGF2 protein] results in increased expression of DPYSL2 protein (PMID 37664457)
- [NOG protein co-treated with trichostatin A co-treated with dorsomorphin co-treated with 4-(5-benzo(1,3)dioxol-5-yl-4-pyridin-2-yl-1H-imidazol-2-yl)benzamide] results in decreased expression of DPYSL2 mRNA (PMID 27188386)
- [NOG protein co-treated with Phenylmercuric Acetate co-treated with dorsomorphin co-treated with 4-(5-benzo(1,3)dioxol-5-yl-4-pyridin-2-yl-1H-imidazol-2-yl)benzamide] results in decreased expression of DPYSL3 mRNA (PMID 27188386)
- [NOG protein co-treated with Valproic Acid co-treated with dorsomorphin co-treated with 4-(5-benzo(1,3)dioxol-5-yl-4-pyridin-2-yl-1H-imidazol-2-yl)benzamide] results in decreased expression of DPYSL3 mRNA (PMID 27188386)
- [LDN 193189 co-treated with 4-(5-benzo(1,3)dioxol-5-yl-4-pyridin-2-yl-1H-imidazol-2-yl)benzamide co-treated with FGF2 protein] results in increased expression of DPYSL4 protein (PMID 37664457)
- [NOG protein co-treated with methylmercuric chloride co-treated with dorsomorphin co-treated with 4-(5-benzo(1,3)dioxol-5-yl-4-pyridin-2-yl-1H-imidazol-2-yl)benzamide] results in increased expression of DPYSL4 mRNA (PMID 27188386)
- [LDN 193189 co-treated with 4-(5-benzo(1,3)dioxol-5-yl-4-pyridin-2-yl-1H-imidazol-2-yl)benzamide co-treated with FGF2 protein] results in increased expression of DPYSL5 protein (PMID 37664457)
- [NOG protein co-treated with Phenylmercuric Acetate co-treated with dorsomorphin co-treated with 4-(5-benzo(1,3)dioxol-5-yl-4-pyridin-2-yl-1H-imidazol-2-yl)benzamide] results in decreased expression of DPYSL5 mRNA (PMID 27188386)
- [NOG protein co-treated with trichostatin A co-treated with dorsomorphin co-treated with 4-(5-benzo(1,3)dioxol-5-yl-4-pyridin-2-yl-1H-imidazol-2-yl)benzamide] results in decreased expression of DPYSL5 mRNA (PMID 27188386)
- [NOG protein co-treated with mercuric bromide co-treated with dorsomorphin co-treated with 4-(5-benzo(1,3)dioxol-5-yl-4-pyridin-2-yl-1H-imidazol-2-yl)benzamide] results in increased expression of DQX1 mRNA (PMID 27188386)
- [LDN 193189 co-treated with 4-(5-benzo(1,3)dioxol-5-yl-4-pyridin-2-yl-1H-imidazol-2-yl)benzamide co-treated with FGF2 protein] results in increased expression of DR1 protein (PMID 37664457)
- [NOG protein co-treated with Vorinostat co-treated with dorsomorphin co-treated with 4-(5-benzo(1,3)dioxol-5-yl-4-pyridin-2-yl-1H-imidazol-2-yl)benzamide] results in increased expression of DRAIC mRNA (PMID 27188386)
- [NOG protein co-treated with entinostat co-treated with dorsomorphin co-treated with 4-(5-benzo(1,3)dioxol-5-yl-4-pyridin-2-yl-1H-imidazol-2-yl)benzamide] results in increased expression of DRAM1 mRNA (PMID 27188386)
- [NOG protein co-treated with Phenylmercuric Acetate co-treated with dorsomorphin co-treated with 4-(5-benzo(1,3)dioxol-5-yl-4-pyridin-2-yl-1H-imidazol-2-yl)benzamide] results in increased expression of DRAM1 mRNA (PMID 27188386)
- [NOG protein co-treated with Valproic Acid co-treated with dorsomorphin co-treated with 4-(5-benzo(1,3)dioxol-5-yl-4-pyridin-2-yl-1H-imidazol-2-yl)benzamide] results in increased expression of DRAM1 mRNA (PMID 27188386)
- [NOG protein co-treated with Valproic Acid co-treated with dorsomorphin co-treated with 4-(5-benzo(1,3)dioxol-5-yl-4-pyridin-2-yl-1H-imidazol-2-yl)benzamide] results in decreased expression of DRAM2 mRNA (PMID 27188386)
- [LDN 193189 co-treated with 4-(5-benzo(1,3)dioxol-5-yl-4-pyridin-2-yl-1H-imidazol-2-yl)benzamide co-treated with FGF2 protein] results in increased expression of DRAP1 protein (PMID 37664457)
- [NOG protein co-treated with methylmercuric chloride co-treated with dorsomorphin co-treated with 4-(5-benzo(1,3)dioxol-5-yl-4-pyridin-2-yl-1H-imidazol-2-yl)benzamide] results in increased expression of DRAXIN mRNA (PMID 27188386)
- [NOG protein co-treated with Phenylmercuric Acetate co-treated with dorsomorphin co-treated with 4-(5-benzo(1,3)dioxol-5-yl-4-pyridin-2-yl-1H-imidazol-2-yl)benzamide] results in decreased expression of DRAXIN mRNA (PMID 27188386)
- [NOG protein co-treated with Valproic Acid co-treated with dorsomorphin co-treated with 4-(5-benzo(1,3)dioxol-5-yl-4-pyridin-2-yl-1H-imidazol-2-yl)benzamide] results in increased expression of DRAXIN mRNA (PMID 27188386)
- [NOG protein co-treated with entinostat co-treated with dorsomorphin co-treated with 4-(5-benzo(1,3)dioxol-5-yl-4-pyridin-2-yl-1H-imidazol-2-yl)benzamide] results in increased expression of DRC11 mRNA (PMID 27188386)
- [NOG protein co-treated with Panobinostat co-treated with dorsomorphin co-treated with 4-(5-benzo(1,3)dioxol-5-yl-4-pyridin-2-yl-1H-imidazol-2-yl)benzamide] results in increased expression of DRC11 mRNA (PMID 27188386)
- [NOG protein co-treated with Valproic Acid co-treated with dorsomorphin co-treated with 4-(5-benzo(1,3)dioxol-5-yl-4-pyridin-2-yl-1H-imidazol-2-yl)benzamide] results in increased expression of DRC11 mRNA (PMID 27188386)
- [NOG protein co-treated with Valproic Acid co-treated with dorsomorphin co-treated with 4-(5-benzo(1,3)dioxol-5-yl-4-pyridin-2-yl-1H-imidazol-2-yl)benzamide] results in decreased expression of DRC8 mRNA (PMID 27188386)
- [NOG protein co-treated with Valproic Acid co-treated with dorsomorphin co-treated with 4-(5-benzo(1,3)dioxol-5-yl-4-pyridin-2-yl-1H-imidazol-2-yl)benzamide] results in decreased expression of DRC9 mRNA (PMID 27188386)
- [NOG protein co-treated with Vorinostat co-treated with dorsomorphin co-treated with 4-(5-benzo(1,3)dioxol-5-yl-4-pyridin-2-yl-1H-imidazol-2-yl)benzamide] results in decreased expression of DRD2 mRNA (PMID 27188386)
- [NOG protein co-treated with mercuric bromide co-treated with dorsomorphin co-treated with 4-(5-benzo(1,3)dioxol-5-yl-4-pyridin-2-yl-1H-imidazol-2-yl)benzamide] results in decreased expression of DRD4 mRNA (PMID 27188386)
- [NOG protein co-treated with Phenylmercuric Acetate co-treated with dorsomorphin co-treated with 4-(5-benzo(1,3)dioxol-5-yl-4-pyridin-2-yl-1H-imidazol-2-yl)benzamide] results in decreased expression of DRD4 mRNA (PMID 27188386)
- [NOG protein co-treated with trichostatin A co-treated with dorsomorphin co-treated with 4-(5-benzo(1,3)dioxol-5-yl-4-pyridin-2-yl-1H-imidazol-2-yl)benzamide] results in decreased expression of DRD4 mRNA (PMID 27188386)
- [NOG protein co-treated with Valproic Acid co-treated with dorsomorphin co-treated with 4-(5-benzo(1,3)dioxol-5-yl-4-pyridin-2-yl-1H-imidazol-2-yl)benzamide] results in decreased expression of DRD4 mRNA (PMID 27188386)
- [LDN 193189 co-treated with 4-(5-benzo(1,3)dioxol-5-yl-4-pyridin-2-yl-1H-imidazol-2-yl)benzamide co-treated with FGF2 protein] results in decreased expression of DRG1 protein (PMID 37664457)
- [NOG protein co-treated with Panobinostat co-treated with dorsomorphin co-treated with 4-(5-benzo(1,3)dioxol-5-yl-4-pyridin-2-yl-1H-imidazol-2-yl)benzamide] results in increased expression of DSC2 mRNA (PMID 27188386)
- [NOG protein co-treated with Phenylmercuric Acetate co-treated with dorsomorphin co-treated with 4-(5-benzo(1,3)dioxol-5-yl-4-pyridin-2-yl-1H-imidazol-2-yl)benzamide] results in increased expression of DSC2 mRNA (PMID 27188386)
- [NOG protein co-treated with trichostatin A co-treated with dorsomorphin co-treated with 4-(5-benzo(1,3)dioxol-5-yl-4-pyridin-2-yl-1H-imidazol-2-yl)benzamide] results in increased expression of DSC2 mRNA (PMID 27188386)
- [NOG protein co-treated with Valproic Acid co-treated with dorsomorphin co-treated with 4-(5-benzo(1,3)dioxol-5-yl-4-pyridin-2-yl-1H-imidazol-2-yl)benzamide] results in increased expression of DSC2 mRNA (PMID 27188386)
- [NOG protein co-treated with Vorinostat co-treated with dorsomorphin co-treated with 4-(5-benzo(1,3)dioxol-5-yl-4-pyridin-2-yl-1H-imidazol-2-yl)benzamide] results in increased expression of DSC2 mRNA (PMID 27188386)
- [NOG protein co-treated with mercuric bromide co-treated with dorsomorphin co-treated with 4-(5-benzo(1,3)dioxol-5-yl-4-pyridin-2-yl-1H-imidazol-2-yl)benzamide] results in increased expression of DSC3 mRNA (PMID 27188386)
- [NOG protein co-treated with Valproic Acid co-treated with dorsomorphin co-treated with 4-(5-benzo(1,3)dioxol-5-yl-4-pyridin-2-yl-1H-imidazol-2-yl)benzamide] results in increased expression of DSC3 mRNA (PMID 27188386)
- [NOG protein co-treated with Phenylmercuric Acetate co-treated with dorsomorphin co-treated with 4-(5-benzo(1,3)dioxol-5-yl-4-pyridin-2-yl-1H-imidazol-2-yl)benzamide] results in increased expression of DSEL mRNA (PMID 27188386)
- [NOG protein co-treated with Valproic Acid co-treated with dorsomorphin co-treated with 4-(5-benzo(1,3)dioxol-5-yl-4-pyridin-2-yl-1H-imidazol-2-yl)benzamide] results in increased expression of DSEL mRNA (PMID 27188386)
- [LDN 193189 co-treated with 4-(5-benzo(1,3)dioxol-5-yl-4-pyridin-2-yl-1H-imidazol-2-yl)benzamide co-treated with FGF2 protein] results in decreased expression of DSG2 protein (PMID 37664457)
- [NOG protein co-treated with Valproic Acid co-treated with dorsomorphin co-treated with 4-(5-benzo(1,3)dioxol-5-yl-4-pyridin-2-yl-1H-imidazol-2-yl)benzamide] results in decreased expression of DSG4 mRNA (PMID 27188386)
- [NOG protein co-treated with mercuric bromide co-treated with dorsomorphin co-treated with 4-(5-benzo(1,3)dioxol-5-yl-4-pyridin-2-yl-1H-imidazol-2-yl)benzamide] results in increased expression of DSP mRNA (PMID 27188386)
- [NOG protein co-treated with Phenylmercuric Acetate co-treated with dorsomorphin co-treated with 4-(5-benzo(1,3)dioxol-5-yl-4-pyridin-2-yl-1H-imidazol-2-yl)benzamide] results in increased expression of DSP mRNA (PMID 27188386)
- [NOG protein co-treated with trichostatin A co-treated with dorsomorphin co-treated with 4-(5-benzo(1,3)dioxol-5-yl-4-pyridin-2-yl-1H-imidazol-2-yl)benzamide] results in increased expression of DSP mRNA (PMID 27188386)
- [NOG protein co-treated with Valproic Acid co-treated with dorsomorphin co-treated with 4-(5-benzo(1,3)dioxol-5-yl-4-pyridin-2-yl-1H-imidazol-2-yl)benzamide] results in increased expression of DSP mRNA (PMID 27188386)
- [NOG protein co-treated with Panobinostat co-treated with dorsomorphin co-treated with 4-(5-benzo(1,3)dioxol-5-yl-4-pyridin-2-yl-1H-imidazol-2-yl)benzamide] results in decreased expression of DST mRNA (PMID 27188386)
- [NOG protein co-treated with Phenylmercuric Acetate co-treated with dorsomorphin co-treated with 4-(5-benzo(1,3)dioxol-5-yl-4-pyridin-2-yl-1H-imidazol-2-yl)benzamide] results in increased expression of DST mRNA (PMID 27188386)
- [NOG protein co-treated with trichostatin A co-treated with dorsomorphin co-treated with 4-(5-benzo(1,3)dioxol-5-yl-4-pyridin-2-yl-1H-imidazol-2-yl)benzamide] results in decreased expression of DST mRNA (PMID 27188386)
- [NOG protein co-treated with Valproic Acid co-treated with dorsomorphin co-treated with 4-(5-benzo(1,3)dioxol-5-yl-4-pyridin-2-yl-1H-imidazol-2-yl)benzamide] results in decreased expression of DST mRNA (PMID 27188386)
- [NOG protein co-treated with Valproic Acid co-treated with dorsomorphin co-treated with 4-(5-benzo(1,3)dioxol-5-yl-4-pyridin-2-yl-1H-imidazol-2-yl)benzamide] results in increased expression of DSTN mRNA (PMID 27188386)
- [NOG protein co-treated with mercuric bromide co-treated with dorsomorphin co-treated with 4-(5-benzo(1,3)dioxol-5-yl-4-pyridin-2-yl-1H-imidazol-2-yl)benzamide] results in decreased expression of DSTYK mRNA (PMID 27188386)
- [NOG protein co-treated with Phenylmercuric Acetate co-treated with dorsomorphin co-treated with 4-(5-benzo(1,3)dioxol-5-yl-4-pyridin-2-yl-1H-imidazol-2-yl)benzamide] results in decreased expression of DSTYK mRNA (PMID 27188386)
- [NOG protein co-treated with Valproic Acid co-treated with dorsomorphin co-treated with 4-(5-benzo(1,3)dioxol-5-yl-4-pyridin-2-yl-1H-imidazol-2-yl)benzamide] results in decreased expression of DSTYK mRNA (PMID 27188386)
- [LDN 193189 co-treated with 4-(5-benzo(1,3)dioxol-5-yl-4-pyridin-2-yl-1H-imidazol-2-yl)benzamide co-treated with FGF2 protein] results in increased expression of DTD1 protein (PMID 37664457)
- [NOG protein co-treated with trichostatin A co-treated with dorsomorphin co-treated with 4-(5-benzo(1,3)dioxol-5-yl-4-pyridin-2-yl-1H-imidazol-2-yl)benzamide] results in increased expression of DTD2 mRNA (PMID 27188386)
- [NOG protein co-treated with Valproic Acid co-treated with dorsomorphin co-treated with 4-(5-benzo(1,3)dioxol-5-yl-4-pyridin-2-yl-1H-imidazol-2-yl)benzamide] results in increased expression of DTD2 mRNA (PMID 27188386)
- [NOG protein co-treated with Vorinostat co-treated with dorsomorphin co-treated with 4-(5-benzo(1,3)dioxol-5-yl-4-pyridin-2-yl-1H-imidazol-2-yl)benzamide] results in increased expression of DTD2 mRNA (PMID 27188386)
- [NOG protein co-treated with Phenylmercuric Acetate co-treated with dorsomorphin co-treated with 4-(5-benzo(1,3)dioxol-5-yl-4-pyridin-2-yl-1H-imidazol-2-yl)benzamide] results in decreased expression of DTL mRNA (PMID 27188386)
- [NOG protein co-treated with mercuric bromide co-treated with dorsomorphin co-treated with 4-(5-benzo(1,3)dioxol-5-yl-4-pyridin-2-yl-1H-imidazol-2-yl)benzamide] results in increased expression of DTNA mRNA (PMID 27188386)
- [NOG protein co-treated with Phenylmercuric Acetate co-treated with dorsomorphin co-treated with 4-(5-benzo(1,3)dioxol-5-yl-4-pyridin-2-yl-1H-imidazol-2-yl)benzamide] results in increased expression of DTNA mRNA (PMID 27188386)
- [NOG protein co-treated with Valproic Acid co-treated with dorsomorphin co-treated with 4-(5-benzo(1,3)dioxol-5-yl-4-pyridin-2-yl-1H-imidazol-2-yl)benzamide] results in increased expression of DTNA mRNA (PMID 27188386)
- [NOG protein co-treated with trichostatin A co-treated with dorsomorphin co-treated with 4-(5-benzo(1,3)dioxol-5-yl-4-pyridin-2-yl-1H-imidazol-2-yl)benzamide] results in decreased expression of DTNBP1 mRNA (PMID 27188386)
- [NOG protein co-treated with Phenylmercuric Acetate co-treated with dorsomorphin co-treated with 4-(5-benzo(1,3)dioxol-5-yl-4-pyridin-2-yl-1H-imidazol-2-yl)benzamide] results in increased expression of DTWD1 mRNA (PMID 27188386)
- [NOG protein co-treated with Phenylmercuric Acetate co-treated with dorsomorphin co-treated with 4-(5-benzo(1,3)dioxol-5-yl-4-pyridin-2-yl-1H-imidazol-2-yl)benzamide] results in decreased expression of DTX1 mRNA (PMID 27188386)
- [NOG protein co-treated with Valproic Acid co-treated with dorsomorphin co-treated with 4-(5-benzo(1,3)dioxol-5-yl-4-pyridin-2-yl-1H-imidazol-2-yl)benzamide] results in decreased expression of DTX3 mRNA (PMID 27188386)
- [LDN 193189 co-treated with 4-(5-benzo(1,3)dioxol-5-yl-4-pyridin-2-yl-1H-imidazol-2-yl)benzamide co-treated with FGF2 protein] results in increased expression of DTYMK protein (PMID 37664457)
- [NOG protein co-treated with Valproic Acid co-treated with dorsomorphin co-treated with 4-(5-benzo(1,3)dioxol-5-yl-4-pyridin-2-yl-1H-imidazol-2-yl)benzamide] results in decreased expression of DTYMK mRNA (PMID 27188386)
- [NOG protein co-treated with mercuric bromide co-treated with dorsomorphin co-treated with 4-(5-benzo(1,3)dioxol-5-yl-4-pyridin-2-yl-1H-imidazol-2-yl)benzamide] results in increased expression of DUBR mRNA (PMID 27188386)
- [NOG protein co-treated with methylmercuric chloride co-treated with dorsomorphin co-treated with 4-(5-benzo(1,3)dioxol-5-yl-4-pyridin-2-yl-1H-imidazol-2-yl)benzamide] results in increased expression of DUBR mRNA (PMID 27188386)
- [NOG protein co-treated with Phenylmercuric Acetate co-treated with dorsomorphin co-treated with 4-(5-benzo(1,3)dioxol-5-yl-4-pyridin-2-yl-1H-imidazol-2-yl)benzamide] results in increased expression of DUBR mRNA (PMID 27188386)
- [NOG protein co-treated with Valproic Acid co-treated with dorsomorphin co-treated with 4-(5-benzo(1,3)dioxol-5-yl-4-pyridin-2-yl-1H-imidazol-2-yl)benzamide] results in increased expression of DUBR mRNA (PMID 27188386)
- [NOG protein co-treated with Phenylmercuric Acetate co-treated with dorsomorphin co-treated with 4-(5-benzo(1,3)dioxol-5-yl-4-pyridin-2-yl-1H-imidazol-2-yl)benzamide] results in increased expression of DUOX2 mRNA (PMID 27188386)
- [NOG protein co-treated with mercuric bromide co-treated with dorsomorphin co-treated with 4-(5-benzo(1,3)dioxol-5-yl-4-pyridin-2-yl-1H-imidazol-2-yl)benzamide] results in increased expression of DUSP1 mRNA (PMID 27188386)
- [NOG protein co-treated with p-Chloromercuribenzoic Acid co-treated with dorsomorphin co-treated with 4-(5-benzo(1,3)dioxol-5-yl-4-pyridin-2-yl-1H-imidazol-2-yl)benzamide] results in increased expression of DUSP1 mRNA (PMID 27188386)
- [NOG protein co-treated with Phenylmercuric Acetate co-treated with dorsomorphin co-treated with 4-(5-benzo(1,3)dioxol-5-yl-4-pyridin-2-yl-1H-imidazol-2-yl)benzamide] results in increased expression of DUSP1 mRNA (PMID 27188386)
- [NOG protein co-treated with entinostat co-treated with dorsomorphin co-treated with 4-(5-benzo(1,3)dioxol-5-yl-4-pyridin-2-yl-1H-imidazol-2-yl)benzamide] results in increased expression of DUSP10 mRNA (PMID 27188386)
- [NOG protein co-treated with mercuric bromide co-treated with dorsomorphin co-treated with 4-(5-benzo(1,3)dioxol-5-yl-4-pyridin-2-yl-1H-imidazol-2-yl)benzamide] results in increased expression of DUSP10 mRNA (PMID 27188386)
- [NOG protein co-treated with Panobinostat co-treated with dorsomorphin co-treated with 4-(5-benzo(1,3)dioxol-5-yl-4-pyridin-2-yl-1H-imidazol-2-yl)benzamide] results in increased expression of DUSP10 mRNA (PMID 27188386)
- [NOG protein co-treated with p-Chloromercuribenzoic Acid co-treated with dorsomorphin co-treated with 4-(5-benzo(1,3)dioxol-5-yl-4-pyridin-2-yl-1H-imidazol-2-yl)benzamide] results in increased expression of DUSP10 mRNA (PMID 27188386)
- [NOG protein co-treated with Phenylmercuric Acetate co-treated with dorsomorphin co-treated with 4-(5-benzo(1,3)dioxol-5-yl-4-pyridin-2-yl-1H-imidazol-2-yl)benzamide] results in increased expression of DUSP10 mRNA (PMID 27188386)
- [NOG protein co-treated with mercuric bromide co-treated with dorsomorphin co-treated with 4-(5-benzo(1,3)dioxol-5-yl-4-pyridin-2-yl-1H-imidazol-2-yl)benzamide] results in increased expression of DUSP14 mRNA (PMID 27188386)
- [NOG protein co-treated with p-Chloromercuribenzoic Acid co-treated with dorsomorphin co-treated with 4-(5-benzo(1,3)dioxol-5-yl-4-pyridin-2-yl-1H-imidazol-2-yl)benzamide] results in increased expression of DUSP14 mRNA (PMID 27188386)
- [NOG protein co-treated with Phenylmercuric Acetate co-treated with dorsomorphin co-treated with 4-(5-benzo(1,3)dioxol-5-yl-4-pyridin-2-yl-1H-imidazol-2-yl)benzamide] results in increased expression of DUSP14 mRNA (PMID 27188386)
- [NOG protein co-treated with mercuric bromide co-treated with dorsomorphin co-treated with 4-(5-benzo(1,3)dioxol-5-yl-4-pyridin-2-yl-1H-imidazol-2-yl)benzamide] results in increased expression of DUSP2 mRNA (PMID 27188386)
- [NOG protein co-treated with Valproic Acid co-treated with dorsomorphin co-treated with 4-(5-benzo(1,3)dioxol-5-yl-4-pyridin-2-yl-1H-imidazol-2-yl)benzamide] results in increased expression of DUSP23 mRNA (PMID 27188386)
- [NOG protein co-treated with Valproic Acid co-treated with dorsomorphin co-treated with 4-(5-benzo(1,3)dioxol-5-yl-4-pyridin-2-yl-1H-imidazol-2-yl)benzamide] results in increased expression of DUSP26 mRNA (PMID 27188386)
- [NOG protein co-treated with Valproic Acid co-treated with dorsomorphin co-treated with 4-(5-benzo(1,3)dioxol-5-yl-4-pyridin-2-yl-1H-imidazol-2-yl)benzamide] results in decreased expression of DUSP28 mRNA (PMID 27188386)
- [NOG protein co-treated with Phenylmercuric Acetate co-treated with dorsomorphin co-treated with 4-(5-benzo(1,3)dioxol-5-yl-4-pyridin-2-yl-1H-imidazol-2-yl)benzamide] results in increased expression of DUSP3 mRNA (PMID 27188386)
- [NOG protein co-treated with Panobinostat co-treated with dorsomorphin co-treated with 4-(5-benzo(1,3)dioxol-5-yl-4-pyridin-2-yl-1H-imidazol-2-yl)benzamide] results in decreased expression of DUSP4 mRNA (PMID 27188386)
- [NOG protein co-treated with trichostatin A co-treated with dorsomorphin co-treated with 4-(5-benzo(1,3)dioxol-5-yl-4-pyridin-2-yl-1H-imidazol-2-yl)benzamide] results in decreased expression of DUSP4 mRNA (PMID 27188386)
- [NOG protein co-treated with Valproic Acid co-treated with dorsomorphin co-treated with 4-(5-benzo(1,3)dioxol-5-yl-4-pyridin-2-yl-1H-imidazol-2-yl)benzamide] results in decreased expression of DUSP4 mRNA (PMID 27188386)
- [NOG protein co-treated with entinostat co-treated with dorsomorphin co-treated with 4-(5-benzo(1,3)dioxol-5-yl-4-pyridin-2-yl-1H-imidazol-2-yl)benzamide] results in increased expression of DUSP5 mRNA (PMID 27188386)
- [NOG protein co-treated with mercuric bromide co-treated with dorsomorphin co-treated with 4-(5-benzo(1,3)dioxol-5-yl-4-pyridin-2-yl-1H-imidazol-2-yl)benzamide] results in increased expression of DUSP5 mRNA (PMID 27188386)
- [NOG protein co-treated with Panobinostat co-treated with dorsomorphin co-treated with 4-(5-benzo(1,3)dioxol-5-yl-4-pyridin-2-yl-1H-imidazol-2-yl)benzamide] results in increased expression of DUSP5 mRNA (PMID 27188386)
- [NOG protein co-treated with p-Chloromercuribenzoic Acid co-treated with dorsomorphin co-treated with 4-(5-benzo(1,3)dioxol-5-yl-4-pyridin-2-yl-1H-imidazol-2-yl)benzamide] results in increased expression of DUSP5 mRNA (PMID 27188386)
- [NOG protein co-treated with Phenylmercuric Acetate co-treated with dorsomorphin co-treated with 4-(5-benzo(1,3)dioxol-5-yl-4-pyridin-2-yl-1H-imidazol-2-yl)benzamide] results in increased expression of DUSP5 mRNA (PMID 27188386)
- [NOG protein co-treated with trichostatin A co-treated with dorsomorphin co-treated with 4-(5-benzo(1,3)dioxol-5-yl-4-pyridin-2-yl-1H-imidazol-2-yl)benzamide] results in increased expression of DUSP5 mRNA (PMID 27188386)
- [NOG protein co-treated with Valproic Acid co-treated with dorsomorphin co-treated with 4-(5-benzo(1,3)dioxol-5-yl-4-pyridin-2-yl-1H-imidazol-2-yl)benzamide] results in increased expression of DUSP5 mRNA (PMID 27188386)
- [NOG protein co-treated with Valproic Acid co-treated with dorsomorphin co-treated with 4-(5-benzo(1,3)dioxol-5-yl-4-pyridin-2-yl-1H-imidazol-2-yl)benzamide] results in increased expression of DUSP5P1 mRNA (PMID 27188386)
- [NOG protein co-treated with Phenylmercuric Acetate co-treated with dorsomorphin co-treated with 4-(5-benzo(1,3)dioxol-5-yl-4-pyridin-2-yl-1H-imidazol-2-yl)benzamide] results in increased expression of DUSP6 mRNA (PMID 27188386)
- [NOG protein co-treated with mercuric bromide co-treated with dorsomorphin co-treated with 4-(5-benzo(1,3)dioxol-5-yl-4-pyridin-2-yl-1H-imidazol-2-yl)benzamide] results in increased expression of DUSP8 mRNA (PMID 27188386)
- [NOG protein co-treated with p-Chloromercuribenzoic Acid co-treated with dorsomorphin co-treated with 4-(5-benzo(1,3)dioxol-5-yl-4-pyridin-2-yl-1H-imidazol-2-yl)benzamide] results in increased expression of DUSP8 mRNA (PMID 27188386)
- [NOG protein co-treated with Phenylmercuric Acetate co-treated with dorsomorphin co-treated with 4-(5-benzo(1,3)dioxol-5-yl-4-pyridin-2-yl-1H-imidazol-2-yl)benzamide] results in increased expression of DUSP8 mRNA (PMID 27188386)
- [LDN 193189 co-treated with 4-(5-benzo(1,3)dioxol-5-yl-4-pyridin-2-yl-1H-imidazol-2-yl)benzamide co-treated with FGF2 protein] results in decreased expression of DUT protein (PMID 37664457)
- [NOG protein co-treated with Valproic Acid co-treated with dorsomorphin co-treated with 4-(5-benzo(1,3)dioxol-5-yl-4-pyridin-2-yl-1H-imidazol-2-yl)benzamide] results in increased expression of DUT mRNA (PMID 27188386)
- [NOG protein co-treated with Phenylmercuric Acetate co-treated with dorsomorphin co-treated with 4-(5-benzo(1,3)dioxol-5-yl-4-pyridin-2-yl-1H-imidazol-2-yl)benzamide] results in decreased expression of DYDC2 mRNA (PMID 27188386)
- [LDN 193189 co-treated with 4-(5-benzo(1,3)dioxol-5-yl-4-pyridin-2-yl-1H-imidazol-2-yl)benzamide co-treated with FGF2 protein] results in increased expression of DYNC1H1 protein (PMID 37664457)
- [NOG protein co-treated with Phenylmercuric Acetate co-treated with dorsomorphin co-treated with 4-(5-benzo(1,3)dioxol-5-yl-4-pyridin-2-yl-1H-imidazol-2-yl)benzamide] results in increased expression of DYNC1H1 mRNA (PMID 27188386)
- [NOG protein co-treated with Panobinostat co-treated with dorsomorphin co-treated with 4-(5-benzo(1,3)dioxol-5-yl-4-pyridin-2-yl-1H-imidazol-2-yl)benzamide] results in increased expression of DYNC1I1 mRNA (PMID 27188386)
- [NOG protein co-treated with trichostatin A co-treated with dorsomorphin co-treated with 4-(5-benzo(1,3)dioxol-5-yl-4-pyridin-2-yl-1H-imidazol-2-yl)benzamide] results in increased expression of DYNC1I1 mRNA (PMID 27188386)
- [NOG protein co-treated with Valproic Acid co-treated with dorsomorphin co-treated with 4-(5-benzo(1,3)dioxol-5-yl-4-pyridin-2-yl-1H-imidazol-2-yl)benzamide] results in increased expression of DYNC1I1 mRNA (PMID 27188386)
- [LDN 193189 co-treated with 4-(5-benzo(1,3)dioxol-5-yl-4-pyridin-2-yl-1H-imidazol-2-yl)benzamide co-treated with FGF2 protein] results in increased expression of DYNC1I2 protein (PMID 37664457)
- [LDN 193189 co-treated with 4-(5-benzo(1,3)dioxol-5-yl-4-pyridin-2-yl-1H-imidazol-2-yl)benzamide co-treated with FGF2 protein] results in increased expression of DYNC1LI1 protein (PMID 37664457)
- [NOG protein co-treated with trichostatin A co-treated with dorsomorphin co-treated with 4-(5-benzo(1,3)dioxol-5-yl-4-pyridin-2-yl-1H-imidazol-2-yl)benzamide] results in decreased expression of DYNC1LI1 mRNA (PMID 27188386)
- [NOG protein co-treated with Valproic Acid co-treated with dorsomorphin co-treated with 4-(5-benzo(1,3)dioxol-5-yl-4-pyridin-2-yl-1H-imidazol-2-yl)benzamide] results in decreased expression of DYNC1LI1 mRNA (PMID 27188386)
- [LDN 193189 co-treated with 4-(5-benzo(1,3)dioxol-5-yl-4-pyridin-2-yl-1H-imidazol-2-yl)benzamide co-treated with FGF2 protein] results in increased expression of DYNC1LI2 protein (PMID 37664457)
- [LDN 193189 co-treated with 4-(5-benzo(1,3)dioxol-5-yl-4-pyridin-2-yl-1H-imidazol-2-yl)benzamide co-treated with FGF2 protein] results in increased expression of DYNLL2 protein (PMID 37664457)
- [LDN 193189 co-treated with 4-(5-benzo(1,3)dioxol-5-yl-4-pyridin-2-yl-1H-imidazol-2-yl)benzamide co-treated with FGF2 protein] results in increased expression of DYNLT1 protein (PMID 37664457)
- [NOG protein co-treated with Valproic Acid co-treated with dorsomorphin co-treated with 4-(5-benzo(1,3)dioxol-5-yl-4-pyridin-2-yl-1H-imidazol-2-yl)benzamide] results in decreased expression of DYNLT2 mRNA (PMID 27188386)
- [NOG protein co-treated with Phenylmercuric Acetate co-treated with dorsomorphin co-treated with 4-(5-benzo(1,3)dioxol-5-yl-4-pyridin-2-yl-1H-imidazol-2-yl)benzamide] results in increased expression of DYNLT3 mRNA (PMID 27188386)
- [NOG protein co-treated with Panobinostat co-treated with dorsomorphin co-treated with 4-(5-benzo(1,3)dioxol-5-yl-4-pyridin-2-yl-1H-imidazol-2-yl)benzamide] results in decreased expression of E2F2 mRNA (PMID 27188386)
- [NOG protein co-treated with Phenylmercuric Acetate co-treated with dorsomorphin co-treated with 4-(5-benzo(1,3)dioxol-5-yl-4-pyridin-2-yl-1H-imidazol-2-yl)benzamide] results in decreased expression of E2F2 mRNA (PMID 27188386)
- [NOG protein co-treated with Valproic Acid co-treated with dorsomorphin co-treated with 4-(5-benzo(1,3)dioxol-5-yl-4-pyridin-2-yl-1H-imidazol-2-yl)benzamide] results in increased expression of E2F8 mRNA (PMID 27188386)
- [NOG protein co-treated with belinostat co-treated with dorsomorphin co-treated with 4-(5-benzo(1,3)dioxol-5-yl-4-pyridin-2-yl-1H-imidazol-2-yl)benzamide] results in increased expression of EAF2 mRNA (PMID 27188386)
- [NOG protein co-treated with entinostat co-treated with dorsomorphin co-treated with 4-(5-benzo(1,3)dioxol-5-yl-4-pyridin-2-yl-1H-imidazol-2-yl)benzamide] results in increased expression of EAF2 mRNA (PMID 27188386)
- [NOG protein co-treated with mercuric bromide co-treated with dorsomorphin co-treated with 4-(5-benzo(1,3)dioxol-5-yl-4-pyridin-2-yl-1H-imidazol-2-yl)benzamide] results in increased expression of EAF2 mRNA (PMID 27188386)
- [NOG protein co-treated with Valproic Acid co-treated with dorsomorphin co-treated with 4-(5-benzo(1,3)dioxol-5-yl-4-pyridin-2-yl-1H-imidazol-2-yl)benzamide] results in increased expression of EAF2 mRNA (PMID 27188386)
- [NOG protein co-treated with entinostat co-treated with dorsomorphin co-treated with 4-(5-benzo(1,3)dioxol-5-yl-4-pyridin-2-yl-1H-imidazol-2-yl)benzamide] results in increased expression of EARS2 mRNA (PMID 27188386)
- [LDN 193189 co-treated with 4-(5-benzo(1,3)dioxol-5-yl-4-pyridin-2-yl-1H-imidazol-2-yl)benzamide co-treated with EGF protein co-treated with FGF2 protein] results in increased expression of EBF1 mRNA (PMID 34480604)
